pyrimidine deoxyribonucleotides de novo biosynthesis II

Organism: Arabidopsis thaliana
Source: AraCyc PMN 17

Steps:
1. formate + CTP + H+ => dCTP + CO2 + H2O (EC 1.1.98.6; RXN0-723)
   no enzyme is linked to this step in the database
2. H+ + H2O + dCTP => ammonium + dUTP (EC 3.5.4.13; DCTP-DEAM-RXN)
   no enzyme is linked to this step in the database
3. formate + UTP + H+ => dUTP + CO2 + H2O (EC 1.1.98.6; RXN0-724)
   no enzyme is linked to this step in the database
4. dUTP + H2O => H+ + dUMP + pyrophosphate (EC 3.6.1.23, 3.6.1.9; DUTP-PYROP-RXN)
   no enzyme is linked to this step in the database
   follows step 2
5. a 5,10-methylenetetrahydrofolate + dUMP => dTMP + a 7,8-dihydrofolate (EC 2.1.1.45; THYMIDYLATESYN-RXN)
   enzyme: thymidylate synthase, encoded by AT4G34570, AT2G21550, AT2G16370
6. ATP + dTMP => ADP + dTDP (EC 2.7.4.12, 2.7.4.13, 2.7.4.9; DTMPKI-RXN)
   enzyme: thymidylate kinase, encoded by AT5G59440; evidence: PMID 18036198. Note: The TMPK gene of Arabidopsis thaliana (initially named ZEU1) encodes a thymidylate kinase, an enzyme that synthesizes dTDP, the immediate precursor for the DNA building block dTTP. Disruption of the gene by a T-DNA insertion resulted in early seed abortion, at the zygote stage. Expression of the gene in the mutant was able to rescue the phenotype [PMID 18036198]. Transcription of the gene is activated during the G1/S-phase transition of the cell cycle. The single TMPK gene is capable of producing two proteins by alternative splicing; the longer isoform is targeted to the mitochondria, and the shorter to the cytosol [PMID 18036198]. Similar N-terminal extensions of the longer isoform are also found in TMPK ESTs of maize and of white spruce, indicating that alternative splicing of TMPK maybe common in plants.
7. ATP + dTDP => ADP + dTTP (EC 2.7.4.6; DTDPKIN-RXN)
   enzyme: dTDP kinase, encoded by AT4G09320.1

Genes (16): THY-2, AT2G21550, THY-1, ZEU1, NDPK1, AT4G29700, AT4G29690, AT4G29680, AT4G29710, AT2G22530, DUT1, AT4G23900, AT1G17410, AT4G23895, NDPK3, NDPK2

Identifier: PWY-7187
Pathway class: Pyrimidine Deoxyribonucleotide De Novo Biosynthesis
References: PMID 17651436

Summary:
General Background Pyrimidine and purine nucleoside triphosphates are the activated precursors of DNA and RNA. The pyrimidine deoxyribonucleoside triphosphates dCTP and dTTP are incorporated into DNA while the ribonucleoside triphosphates CTP and UTP are incorporated into RNA. In addition, their diphosphates form activated derivatives of other molecules, such as UDP-α-D-glucose, CMP-3-deoxy-β-D-manno-octulosonate and dTDP-α-D-fucopyranose, for use in biosynthesis of polysaccharides, glycoproteins and phospholipids [PMID 9576794, 12369616, 16024685, 16669783]. In addition to de novo biosynthesis, salvage pathways reutilize exogenous free bases and nucleosides and some of the resulting pyrimidine nucleotides can enter the de novo biosynthesis pathways (see pyrimidine ribonucleosides salvage I, pyrimidine nucleobases salvage I and pyrimidine deoxyribonucleosides salvage). The de novo biosynthetic pathways consume relatively large amounts of high energy phosphate and reducing power, and thus organisms prefer to use salvage pathways when possible. However, the de novo biosynthetic pathways are necessary when exogenous precursors are limiting. In order to conserve resources, the de novo pathways are regulated both by allosteric enzymes and at the gene expression level. These essential, evolutionarily conserved biosynthetic and salvage pathways are found in both prokaryotes and eukaryotes. The pyrimidine nucleotide de novo biosynthetic pathway derives in part from the central metabolic precursors oxaloacetate and D-ribose 5-phosphate. L-aspartate, a precursor of pyrimidine ribonucleotides, is derived from oxaloacetate, which is generated in the TCA cycle. About This Pathway The pathway shown here illustrates a route in which the pyrimidine ribonucleotides CTP and UTP are converted to the deoxyribonucleotides dCTP and dUTP, which are subsequently modified to other deoxyribonucleotides, including the thymine deoxyribonucleoside triphosphate dTTP. While most organisms utilize a different route (see pyrimidine deoxyribonucleotides de novo biosynthesis I), this pathway is found in bacteria that possess two specialized enzymes - ribonucleoside-triphosphate reductase (EC 1.17.4.2), an enzyme that can reduce nucleoside triphosphates to their respective deoxynucleoside triphosphates (most organism posses EC 1.17.4.1, which can only accept nucleoside diphosphates), and dCTP deaminase (EC 3.5.4.13), an enzyme that can deaminate dCTP to dUMP. In this pathway the deoxyribonucleotide dUTP is formed in two ways - by the direct reduction of UTP, and by the deamination of dCTP, which is formed from CTP either directly by ribonucleoside-triphosphate reductase, or in two steps, as described in pyrimidine deoxyribonucleotides de novo biosynthesis I. Once formed, dUTP is dephosphorylated to dUMP. Deamination of dCTP is the major route for de novo formation of dUMP in aerobically-growing Escherichia coli. It supplies 70-80% of total dUMP [PMID 17651436]. Formation of the DNA-specific end product dTTP requires reductive methylation of dUMP to dTMP by 5,10-methylenetetrahydropteroyl mono-L-glutamate catalyzed by thymidylate synthase (EC 2.1.1.45). The enzyme only accepts the mono-phosphorylated form dUMP. Thus, the first deoxyuridine nucleotide that is formed in this route,, dUTP, needs to be converted to the monophosphate form by the removal of a diphosphate group, resulting in dUMP. Once dTMP is formed, two phosphorylations follow to form dTTP. The first step is catalyzed by the highly specific dTMP kinase, while the second step is catalyzed by the broad substrate range enzyme nucleoside diphosphate kinase.
